A compound

Properties:
- Formula: C16H19NO4
- Exact mass: 289.1314
- Mol weight: 289.33

Name of this compound: Zephyranthine
KEGG compound C12170

Cross-references:
- CAS: 2030-55-9
- PubChem: 14317
- ChEBI: 32310
- KNApSAcK: C00024442 C00029260
- J-GLOBAL: J2.125.858J
